Cindunistat (USAN/INN)
KEGG drug D10386

## Properties
  Formula: C8H17N3O2S
  Exact mass: 219.1041
  Mol weight: 219.31

## Efficacy
  Anti-inflammatory, Inducible nitric oxide synthase inhibitor

## Targets
  NOS2

## Pathways of the targets
  HIF-1 signaling pathway (hsa04066)

## Classification
  Target-based classification of drugs > Enzymes > Oxidoreductases (EC1) > Nitic oxide synthase > NOS2

## Comment
  Disease modifying osteoarthritis drug
  Chemical structure group: DG01391

## Cross-references
  CAS: 364067-22-1
  PubChem: 172232479
